Reaction: ACYL-COA + pseudotropine = O-acylpseudotropines + CoA
Not balanced or not checked.
Compounds:
- ACYL-COA (MNXM491059; seedM:cpd22234), C22H31N7O17P3S*, charge -4, SMILES [*]C(=O)SCCNC(=O)CCNC(=O)[C@H](O)C(C)(C)COP(=O)([O-])OP(=O)([O-])OC[C@H]1O[C@@H](N2C=NC3=C(N)N=CN=C32)[C@H](O)[C@@H]1OP(=O)([O-])[O-]
- pseudotropine (MNXM733337; chebi:57493), C8H16NO, charge 1, SMILES C[NH+]1[C@@H]2CC[C@H]1C[C@H](O)C2
- O-acylpseudotropines (MNXM588341; seedM:cpd27697), C9H15NO2*, charge 1, SMILES [*]C(=O)O[C@@H]1C[C@H]2CC[C@@H](C1)[NH+]2C
- CoA (MNXM727276; chebi:57287), C21H32N7O16P3S, charge -4, SMILES CC(C)(COP(=O)([O-])OP(=O)([O-])OC[C@H]1O[C@@H](N2C=NC3=C2N=CN=C3N)[C@H](O)[C@@H]1OP(=O)([O-])[O-])[C@@H](O)C(=O)NCCC(=O)NCCS

The same reaction in each source database:
- ModelSEED: Pseudotropine + ACYL-COA = CoA + H+ + O-acylpseudotropines

Names: acetyl-CoA:pseudotropine acyltransferase; PAT; RXN-9295.c; acyl-CoA:pseudotropine O-acyltransferase; pseudotropine acetyltransferase; pseudotropine acyltransferase; pseudotropine tigloyltransferase; pseudotropine:acyl-CoA transferase; tigloyl-CoA:pseudotropine acyltransferase
EC numbers: 2.3.1.186 (pseudotropine acyltransferase)
Source identifiers: ModelSEED rxn25487
MetaNetX MNXR177457
